Organism: Pseudomonas aeruginosa PAO1
Location: Cytoplasmic Membrane
General function: transmembrane transport, protein secretion

Gene Ontology
Component: membrane
Process: transmembrane transport; protein secretion

Protein: probable secretion protein (PA1877)